3-deoxy-D-manno-octulosonate biosynthesis in Francisella philomiragia subsp. philomiragia (strain ATCC 25017 / CCUG 19701 / FSC 153 / O#319-036)

Class: Carbohydrate biosynthesis

Sub-pathway: 3-deoxy-D-manno-octulosonate from D-ribulose 5-phosphate
Step 2 of 3: 2-dehydro-3-deoxyphosphooctonate aldolase, gene kdsA (Fphi_0230), UniProt B0TZ07, EC 2.5.1.55
  D-arabinose 5-phosphate + phosphoenolpyruvate + H2O = 3-deoxy-alpha-D-manno-2-octulosonate-8-phosphate + phosphate [RHEA:14053]
  Location: Cytoplasm
  Evidence for the pathway: by sequence model
